Pathway: pyridoxal 5'-phosphate biosynthesis
Organism: Bacillus cereus (strain ATCC 10987 / NRS 248)

Class: Cofactor biosynthesis

Member: Pyridoxal 5'-phosphate synthase subunit PdxS, gene pdxS (BCE_0011), UniProt Q73FJ5, EC 4.3.3.6
  aldehydo-D-ribose 5-phosphate + D-glyceraldehyde 3-phosphate + L-glutamine = pyridoxal 5'-phosphate + L-glutamate + phosphate + 3 H2O + H(+) [RHEA:31507]
  Evidence for the pathway: by sequence model
Member: Pyridoxal 5'-phosphate synthase subunit PdxT, gene pdxT (BCE_0012), UniProt Q73FJ4, EC 4.3.3.6, 3.5.1.2
  aldehydo-D-ribose 5-phosphate + D-glyceraldehyde 3-phosphate + L-glutamine = pyridoxal 5'-phosphate + L-glutamate + phosphate + 3 H2O + H(+) [RHEA:31507]
  L-glutamine + H2O = L-glutamate + NH4(+) [RHEA:15889]
  Function: Catalyzes the hydrolysis of glutamine to glutamate and ammonia as part of the biosynthesis of pyridoxal 5'-phosphate. The resulting ammonia molecule is channeled to the active site of PdxS.
  Evidence for the pathway: by sequence model
